MNXR165146: reaction in the MetaNetX namespace

Reaction: a reduced flavin + O2 + 3-Methylbutyraldehyde oxime = an oxidized flavin + (R)-2-hydroxy-3-methybutanenitrile + 2 H2O
Not balanced or not checked.
Compounds:
- a reduced flavin (MNXM728238; chebi:62787), C12H11N4O2*, charge 0, SMILES [*]N1C2=CC(C)=C(C)C=C2NC2=C1NC(=O)NC2=O
- O2 (MNXM735438; chebi:15379), O2, charge 0, SMILES O=O
- 3-Methylbutyraldehyde oxime (MNXM8119; chebi:80990), C5H11NO, charge 0, SMILES CC(C)C/C=N/O
- an oxidized flavin (MNXM729100; chebi:60531), C12H8N4O2*, charge -1, SMILES [*]N1C2=CC(C)=C(C)C=C2N=C2C(=O)[N-]C(=O)N=C21
- (R)-2-hydroxy-3-methybutanenitrile (MNXM819516; metacycM:CPD-22476), C5H9NO, charge 0, SMILES CC(C)[C@@H](O)C#N
- H2O (WATER; mnx:WATER), H2O, charge 0, SMILES [H]O[H]
EC numbers: 1.14.14.M44

The same reaction in each source database:
- MetaCyc RXN-20910: (E)-3-methylbutanal oxime + a reduced [NADPH-hemoprotein reductase] + dioxygen => (R)-2-hydroxy-3-methybutanenitrile + an oxidized [NADPH-hemoprotein reductase] + 2 H2O
